# lysosomal cholesterol signaling protein
KEGG ortholog K28455
Symbol: GPR155, LYCHOS

Pathways
Lysosome (map04142)

Functional classification
KEGG Orthology (KO) > Brite Hierarchies > Protein families: signaling and cellular processes > Transporters
Transporters > Other transporters > Electrochemical potential-driven transporters

Genes in model organisms
Homo sapiens (human): GPR155
Mus musculus (house mouse): Gpr155
Drosophila melanogaster (fruit fly): anchor
Rattus norvegicus (rat): Gpr155
Danio rerio (zebrafish): gpr155b, gpr155a

Cross-references
GO: 0015485
TC: 2.A.69.3.8

References
Shin HR et al. Lysosomal GPCR-like protein LYCHOS signals cholesterol sufficiency to mTORC1. Science 377:1290-1298 (2022) doi:10.1126/science.abg6621
Bayly-Jones C et al. LYCHOS is a human hybrid of a plant-like PIN transporter and a GPCR. Nature 634:1238-1244 (2024) doi:10.1038/s41586-024-08012-9
